Protein: Ptk2 (PTK2 protein tyrosine kinase 2)
Species: Mus musculus
Database: PhosphoSitePlus regulatory sites
Protein type: EC 2.7.10.2; KINASE; Kinase, protein; Protein kinase, TK; Protein kinase, tyrosine (non-receptor)
UniProt: P34152

Modified sites with a known effect (13):
- Y397 phosphorylation: SVSETDDyAEIIDEE | process: apoptosis, induced; cytoskeletal reorganization; signaling pathway regulation | note: a6?4/FAK/p38 pathway regulation;  increased desmin expression;  podocyte injury;  decreased WT1, synaptopodin expression | PMID 30187999
- Y407 phosphorylation: IIDEEDTyTMPSTRD | function: enzymatic activity, inhibited; phosphorylation | process: cell cycle regulation; cell motility, altered; cell adhesion, altered; cell growth, altered | PMID 17303567
- Y428 phosphorylation: SGDETDDyAEIIDEE | function: activity, induced; molecular association, regulation; enzymatic activity, induced | process: carcinogenesis, induced; cell motility, induced; cell adhesion, induced; signaling pathway regulation; transcription, altered; cell growth, induced; cell motility, altered; cell adhesion, altered; cytoskeletal reorganization | protein binding: PLCG1 (induced); Src iso1 (induced) | PMID 10430888; 15252114; 17438336; 18031698; 19297531; 19553453; 20442405; 20493699; 21900245; 22138575; 22388104; 28759036
- Y576 phosphorylation: RYMEDSTyYKASKGK | domain PK_Tyr_Ser-Thr | function: activity, induced; molecular association, regulation | process: carcinogenesis, induced; cell growth, induced; cell adhesion, altered; transcription, altered; signaling pathway regulation | protein binding: P130Cas (induced) | PMID 10672902; 36209205; 7529876; 9038154
- Y577 phosphorylation: YMEDSTYyKASKGKL | domain PK_Tyr_Ser-Thr | function: activity, induced; molecular association, regulation | process: carcinogenesis, induced; cell growth, induced; cell adhesion, altered; transcription, altered; signaling pathway regulation | protein binding: P130Cas (induced) | PMID 10672902; 36209205; 7529876; 9038154
- S732 phosphorylation: SSEGFYPsPQHMVQT | function: intracellular localization | process: cytoskeletal reorganization | note: Expression of GFP-FAK-S732A mutant results in altered neuronal positioning, abnormal nuclear morphology, and altered nuclear movement in cultured neurons. | PMID 12941275
- S763 phosphorylation: SSEGFYPsPQHMVQT | function: molecular association, regulation | process: cell cycle regulation; cell differentiation, altered; carcinogenesis, induced; cell growth, altered | protein binding: DNAI1 (induced) | note: S770 FAK phosphorylation regulates centrosomes during mitosis, proliferation, tublogenesis, and tumor angiogenesis. | PMID 19201755
- S843 phosphorylation: DVRLSRGsIDREDGS | function: phosphorylation | note: decreases phosphorylation at FAK Tyr397 | PMID 15845548
- Y861 phosphorylation: PTGNQHIyQPVGKPD | function: phosphorylation | process: carcinogenesis, induced; apoptosis, inhibited; cytoskeletal reorganization | note: regulates tumor growth and blood vessel density; inhibits necrosis; Y861 phosphorylation is necessary for cell survival after osmotic stress. | PMID 17289681; 33730293
- Y892 phosphorylation: PTGNQHIyQPVGKPD | process: cell motility, induced; cell growth, induced | note: attachment independent FAK phosphorylation requires paxillin | PMID 21900245
- S910 phosphorylation: KLQPQEIsPPPTANL | function: molecular association, regulation | protein binding: PXN (disrupted) | PMID 12692126
- Y925 phosphorylation: DRSNDKVyENVTGLV | domain Focal_AT | function: molecular association, regulation; phosphorylation | process: cell motility, induced; cell adhesion, induced; cytoskeletal reorganization; transcription, altered; cell growth, altered | protein binding: GRB2 (induced) | note: induces cofilin phosphorylation | PMID 16682956; 16818654; 33711252; 35325397; 7997267; 8816475; 9148935; 9566877
- Y956 phosphorylation: DRSNDKVyENVTGLV | domain Focal_AT | function: molecular association, regulation; enzymatic activity, induced; phosphorylation | process: cell motility, altered; cytoskeletal reorganization; cell adhesion, altered; cell growth, altered | protein binding: PXN (disrupted); PXN (induced) | note: regulates VEGF expression and ERK phosphorylation; axon remodeling, disassembly from paxillin | PMID 18606490; 20159040
